SSI2, acyl-[acyl-carrier-protein] desaturase (Arabidopsis thaliana)

Lipid-related gene in the LIPID MAPS Proteome Database (LMP009773). Gene ID 818973. UniProt O22832, F4IS32.

Synonyms: F18O19.18; FAB2; FATTY ACID BIOSYNTHESIS 2; SSI2
Summary: Encodes a stearoyl-ACP desaturase, involved in fatty acid desaturation. The ssi2 mutants have increased 18:0 and reduced 18:1 fatty acids. Exogenous application of glycerol to wild type plants mimics the ssi2 mutant phenotype. The altered 18:1 fatty acid content in the ssi2 mutants has an impact on SA- and JA-mediated defense signaling. ssi2 mutants resulted in hyper-resistance to green peach aphid and antibiosis activity in petiole exudates.
Catalytic Activity: Stearoyl-[acyl-carrier-protein] + reduced acceptor + O(2) = oleoyl-[acyl-carrier-protein] + acceptor + 2 H(2)O.
Function: Converts stearoyl-ACP to oleoyl-ACP by introduction of a cis double bond between carbons Delta(9) and Delta(10) of the acyl chain.
Similarity: Belongs to the fatty acid desaturase family.
Subunit: Homodimer.
GO function: acyl-[acyl-carrier-protein] desaturase activity (IMP); metal ion binding (IEA); stearoyl-CoA 9-desaturase activity (IDA)
GO process: defense response to bacterium (IMP); defense response to insect (IMP); defense response to virus (IMP); fatty acid metabolic process (IDA); lipid biosynthetic process (IMP); regulation of jasmonic acid mediated signaling pathway (TAS); regulation of salicylic acid mediated signaling pathway (TAS); unsaturated fatty acid biosynthetic process (TAS)
GO component: chloroplast (IDA); chloroplast stroma (IDA); chloroplast thylakoid (IDA); plastid (TAS)
Domains: Fatty acid desaturase, type 2; Ferritin-like superfamily; Ribonucleotide reductase-related; Stearoyl-ACP desaturase, conserved site